N-tetracosanoylsphinganine (Homo sapiens): relations recorded in HumanCyc
Pathway Commons derived these pairs by rule from the database's reactions. Any PMIDs belong to those reactions, and may not test the pair.

N-tetracosanoylsphinganine is produced from sphinganine(1+); tetracosanoyl-CoA(4-).